Organism: Rattus norvegicus

Ligands in cell-cell communication lists:
Agt (Angiotensinogen): listed by ConnectomeDB2025; inferred from the human pair; PMID 15467006
Alb (Albumin): listed by ConnectomeDB2025; PMID 8898021
Apob (Apolipoprotein B-100): listed by ConnectomeDB2025; inferred from the human pair; PMID 10330424
Apoe (Apolipoprotein E): listed by ConnectomeDB2025; inferred from the human pair; PMID 11421580
Apom (Apolipoprotein M): listed by ConnectomeDB2025; inferred from the human pair; PMID 16099815
App (Amyloid-beta precursor protein): listed by ConnectomeDB2025; inferred from the human pair; PMID 20637285
Clu (Clusterin): listed by ConnectomeDB2025; inferred from the human pair; PMID 11772027, 7768901
Cripto: listed by ConnectomeDB2025; inferred from the human pair; PMID 32876567
Cst3 (Cystatin-C): listed by ConnectomeDB2025; inferred from the human pair; PMID 17462596
Gc (Vitamin D-binding protein): listed by ConnectomeDB2025; PMID 18194670
Ins2 (Insulin-2): listed by ConnectomeDB2025; inferred from the human pair; PMID 9773776
Lcn2 (Neutrophil gelatinase-associated lipocalin): listed by ConnectomeDB2025; inferred from the human pair; PMID 15670845
Lep (Leptin): listed by ConnectomeDB2025; PMID 15131016
Lpl (Lipoprotein lipase): listed by ConnectomeDB2025; inferred from the human pair; PMID 7686151
Lrpap1 (Alpha-2-macroglobulin receptor-associated protein): listed by ConnectomeDB2025; PMID 7512726
Ltf: listed by ConnectomeDB2025; inferred from the human pair; PMID 1464627
Plau (Urokinase-type plasminogen activator): listed by ConnectomeDB2025; inferred from the human pair; PMID 7673355, 8344937
Scgb1a1 (Uteroglobin): listed by ConnectomeDB2025; inferred from the human pair; PMID 11278724
Serpine1 (Plasminogen activator inhibitor 1): listed by ConnectomeDB2025; inferred from the human pair; PMID 8626514
Shh (Sonic hedgehog protein): listed by ConnectomeDB2025; inferred from the human pair; PMID 22340494
Tcn2 (Transcobalamin-2): listed by ConnectomeDB2025; inferred from the human pair; PMID 8710919
Tg (Thyroglobulin): listed by ConnectomeDB2025; PMID 9492085

Receptor: Lrp2
Protein name: Low-density lipoprotein receptor-related protein 2